RASAL2-AS1 (Homo sapiens): relations recorded in Comparative Toxicogenomics Database

RASAL2-AS1 is affected by S-(1,2-dichlorovinyl)-L-cysteine [PMID 35811015]; aflatoxin B1 [PMID 27153756]; lipopolysaccharide [PMID 35811015].